Pathway: glycolysis
Organism: Blochmanniella floridana

Class: Carbohydrate degradation

Sub-pathway: D-glyceraldehyde 3-phosphate and glycerone phosphate from D-glucose
Step 2 of 4: Glucose-6-phosphate isomerase, gene pgi (Bfl629), UniProt Q7VRI4, EC 5.3.1.9
  alpha-D-glucose 6-phosphate = beta-D-fructose 6-phosphate [RHEA:11816]
  Location: Cytoplasm
  Evidence for the pathway: by sequence model
Step 3 of 4: ATP-dependent 6-phosphofructokinase, gene pfkA (Bfl602), UniProt Q7VRK9, EC 2.7.1.11
  beta-D-fructose 6-phosphate + ATP = beta-D-fructose 1,6-bisphosphate + ADP + H(+) [RHEA:16109]
  Cofactors: Mg(2+)
  Regulation: Allosterically activated by ADP and other diphosphonucleosides, and allosterically inhibited by phosphoenolpyruvate.
  Location: Cytoplasm
  Function: Catalyzes the phosphorylation of D-fructose 6-phosphate to fructose 1,6-bisphosphate by ATP, the first committing step of glycolysis.
  Evidence for the pathway: by sequence model

Sub-pathway: D-glyceraldehyde 3-phosphate from glycerone phosphate
Step 1 of 1: Triosephosphate isomerase, gene tpiA (Bfl601), UniProt Q7VRL0, EC 5.3.1.1
  D-glyceraldehyde 3-phosphate = dihydroxyacetone phosphate [RHEA:18585]
  Location: Cytoplasm
  Evidence for the pathway: by sequence model

Sub-pathway: pyruvate from D-glyceraldehyde 3-phosphate
Step 2 of 5: Phosphoglycerate kinase, gene pgk (Bfl254), UniProt Q7VRG3, EC 2.7.2.3
  (2R)-3-phosphoglycerate + ATP = (2R)-3-phospho-glyceroyl phosphate + ADP [RHEA:14801]
  Location: Cytoplasm
  Evidence for the pathway: by sequence model
Step 3 of 5: 2,3-bisphosphoglycerate-dependent phosphoglycerate mutase, gene gpmA (Bfl342), UniProt Q7VR80, EC 5.4.2.11
  (2R)-2-phosphoglycerate = (2R)-3-phosphoglycerate [RHEA:15901]
  Function: Catalyzes the interconversion of 2-phosphoglycerate and 3-phosphoglycerate.
  Evidence for the pathway: by sequence model
Step 4 of 5: Enolase, gene eno (Bfl157), UniProt Q7VQH3, EC 4.2.1.11
  (2R)-2-phosphoglycerate = phosphoenolpyruvate + H2O [RHEA:10164]
  Cofactors: Mg(2+)
  Location: Cytoplasm. Secreted. Cell surface
  Function: Catalyzes the reversible conversion of 2-phosphoglycerate (2-PG) into phosphoenolpyruvate (PEP). It is essential for the degradation of carbohydrates via glycolysis.
  Evidence for the pathway: by sequence model
